Text mining of the figure suggests these Homo sapiens genes: IL6, TGFA, IGF1, IL10, MTOR, STAT3
Text mining of the figure suggests these Mus musculus genes: Il6, Tgfa, Igf1, Il10, ras, ap, Apk, Mtor, Stat3

Caption: Topologies of the family of filtered cFL models trained to the HepG2 dataset. Unprocessed cFL models can be found in and fit of the filtered models to the data in . Nodes represent proteins that were either ligand stimulations (green), inhibited (orange), measured by a phospho-specific bead-based antibody assay (blue), or could not be removed without introducing potential logical inconsistency (white). The grey/black intensity scale of the gates corresponds to the proportion of individual models within the family that include that gate. Thus, links colored black were present in all models whereas links colored grey were present in a fraction of the models. Where visually feasible, cFL gates are labeled with a numerical value that corresponds to a quantitative sensitivity of the input-output relationship. Sensitivity is calculated as described in the . The larger this value, the lower the level of the input nodes' activity required for generating significant output node activity (i.e. a gate with a high sensitivity indicates that the output node is sensitive to a low value of its input node). The uncertainties in these values arise from the various best-fit EC50 for each individual model. The graph of the cFL models was generated by a CellNOpt routine using the graphviz visualization engine (www.graphviz.org) followed by manual annotation in Adobe Illustrator.
Paper: Training Signaling Pathway Maps to Biochemical Data with Constrained Fuzzy Logic: Quantitative Analysis of Liver Cell Responses to Inflammatory Stimuli. Melody K. Morris, et al. PLoS Comput Biol. 2011 Mar;7(3):e1001099. PMC3048376, F5
Pathway figure: Training Signaling Pathway Maps to Biochemical Data with Constrained Fuzzy Logic: Quantitative Analysis of Liver Cell Responses to Inflammatory Stimuli
